Curated chemical-gene interactions, Comparative Toxicogenomics Database
Organism: Rattus norvegicus

The compound results in increased expression of mRNA:
- Impdh2 (PMID 11145582)

Interactions in context:
- the compound inhibits the reaction [Puromycin Aminonucleoside results in decreased expression of C3 protein] (PMID 8919236)
- the compound inhibits the reaction [Puromycin Aminonucleoside results in increased phosphorylation of GSK3B protein] (PMID 20502051)
- the compound inhibits the reaction [Puromycin Aminonucleoside results in increased activity of ILK protein] (PMID 20502051)

Compound: mizoribine (MeSH C010052)
